Murein Recycling in Plasmodium falciparum 3D7
Subsystem of iAM_Pf480, a genome-scale metabolic model of Plasmodium falciparum 3D7. It holds 1 reaction.
The model file names no subsystems; reactions are grouped by the subsystem or pathway that their identifiers have in BiGG, VMH, KEGG or MetaCyc, so a group may be only a fragment of its pathway.

1. N-acetylglucosamine kinase, EC 2.7.1.59
   N-Acetyl-D-glucosamine + ATP → N-Acetyl-D-glucosamine 6-phosphate + ADP + H+  (cytosol)
   Rhea 17420, 17418; KEGG R01201; MetaNetX MNXR95249